Pathway figure: Methylarginine-mediated nitric oxide synthase inhibition
Paper: Bench to bedside review: therapeutic modulation of nitric oxide in sepsis—an update. Simon Lambden. Intensive Care Med Exp. 2019 Dec;7:64. PMC6888802, F2

Caption: Methylarginine-mediated nitric oxide synthase inhibition. Representative image of the synthesis and regulation of ADMA. Protein Arginine Methyl Transferases (PRMT) catalyse the methylation of arginine containing protein residues to ADMA and SDMA which are released upon proteolysis. ADMA and SDMA are transported via the y+ cationic amino acid transporter into and out of the circulation. ADMA is metabolised by the two isoforms of dimethylarginine dimethylaminohydrolase (DDAH) in a wide range of tissues. ADMA acts intracellularly to inhibit nitric oxide synthase (NOS). ADMA is largely metabolised by DDAH to dimethylamine (DMA), a small amount is cleared unchanged through the kidney. nb. L-NMMA (monomethylarginine) is considered to have the same synthetic pathway, activity, metabolism and clearance as ADMA but is present in only 10% of the concentration
